Molecular Mechanisms of Neuroinflammation in Alzheimer’s Disease, the Consequence of Neural Cell Death
The Molecular Mechanisms of Neuroinflammation in Alzheimer’s Disease, the Consequence of Neural Cell Death. Su-Bin Choi, et al. Int J Mol Sci. 2023 Jul;24(14):11757. PMC10380735, F1

Molecular mechanisms of apoptosis observed in normal and AD brains. (a) Apoptosis is transduced by two main signaling pathways: intrinsic pathway mediated by mitochondria and extrinsic pathway mediated by DRs. After the initiation of apoptosis, signaling transduction is dependent on the activation of pro-apoptotic caspases. Caspase-9, an initial caspase in the intrinsic pathway, is activated by Cyto c and APAF1, assembling apoptosomes. Caspase-8, an initial caspase in the extrinsic pathway, is activated by the oligomerization of DRs and the subsequent recruitment of adaptor proteins, forming the DISC. Activated caspase-9 and -8 then trigger the activation of executioner caspase-3, leading to apoptosis in the neural cells. (b) In AD brains, as apoptosis is not appropriately regulated, both intrinsic and extrinsic pathways are elevated. Initial caspases are more activated by abnormal protein aggregates and increased Fas ligands. The activation of initial caspases induces the activation of caspase-3 with the large occurrence of apoptosis during AD.

Candidate Homo sapiens genes, from OCR of the figure and alias matching: APAF1, TRADD, FAS, FADD
